YNCE0023W (SGD:S000006753)
Organism: Saccharomyces cerevisiae S288C
Type: Gene Ontology causal activity model

Annotated activities:
- YNCE0023W acts in translational elongation [curator inference: PMID 9023104]
- YNCE0023W has triplet codon-amino acid adaptor activity [match to sequence model: PMID 9023104]
Other statements:
- YNCE0023W (located in cytosol) [curator inference: PMID 9023104]